# The Homotrimeric Cation Channel (TRIC) Family (TC 1.A.62)

Transporter Classification Database family. Class 1: Channels/Pores; subclass 1.A: α-Type Channels.

Eukaryotic cell signalling requires efficient Ca2+ mobilization from intracellular stores through Ca2+ release channels, as well as predicted counter-movement of ions across the sarcoplasmic/endoplasmic reticulum membrane to balance the transient negative potential generated by Ca2+ release. Ca2+ release channels were cloned more than 15 years ago, whereas the molecular identity of putative counter-ion channels has been unknown. Two channel sub-types are differentially expressed in intracellular stores in animal cell types. TRIC subtypes contain three proposed transmembrane segments, and form homo-trimers with a bullet-like structure. Electrophysiological measurements with purified TRIC preparations identified a monovalent cation-selective channel. In TRIC-knockout mice suffering embryonic cardiac failure, mutant cardiac myocytes show severe dysfunction in intracellular Ca2+ handling. The TRIC-deficient skeletal muscle sarcoplasmic reticulum shows reduced K+ permeability, as well as altered Ca2+ ''spark'' signalling and voltage-induced Ca2+ release. Therefore, TRIC channels are likely to act as counter-ion channels that function in synchronization with Ca2+ release from intracellular stores.

TRIC-A is preferentially expressed in excitable tissues, including striated muscle and brain, whereas TRIC-B is present in most mammalian tissues. TRIC-A is distributed throughout the sarcoplasmic reticulum (SR) and nuclear membranes in skeletal muscle, and TRIC-B behaved as an endoplasmic reticulum (ER)-resident protein in brain tissues. Therefore, TRIC subtypes are localized to membrane systems associated with intracellular Ca2+ stores.

TRIC subtypes show conserved hydropathicity profiles that suggest multiple transmembrane segments. In limited proteolysis analysis using membrane vesicles, Yazawa et al. (2007) found that the amino terminus of TRIC-A is located in the SR/ER lumen, whereas the carboxy terminus is exposed to the cytoplasm. Yazawa et al. (2007) predicted three transmembrane segments in TRIC-A with a hydrophobic loop as a candidate for an ion-conducting pore between the first and second transmembrane segments. The proposed topology of TRIC subtypes bears an overall resemblance to that of glutamate receptor channels.

The TRIC family includes a profusion of prokaryotic family members with topologies and motifs similar to those of their eukaryotic counterparts. Prokaryotic members far outnumber eukaryotic members and possibly function as secondary carriers (Silverio and Saier, 2011). The presence of fused N- or C-terminal domains of known biochemical functions as well as genomic context analyses provided clues about the functions of these prokaryotic homologs. They may mediate metabolite (e.g., amino acid/nucleotide) efflux. Phylogenetic analyses revealed that TRIC channel homologs diverged relatively early during evolutionary history and that horizontal gene transfer was frequent in prokaryotes but rare in eukaryotes. Topological analyses of TRIC channels revealed that these proteins possess seven transmembrane segments (TMSs), which arose by intragenic duplication of a three-TMS polypeptide-encoding genetic element followed by addition of a seventh TMS at the C terminus to give the precursor of all current TRIC family homologs (Silverio and Saier, 2011).

TRIC-A and TRIC-B modulate the release of Ca2+ through the ryanodine receptor or inositol triphosphate receptor and maintain the homeostasis of ions within the SR/ER lumen. Genetic ablations or mutations of TRIC channels are associated with hypertension, heart disease, respiratory defects and brittle bone disease. Yang et al. 2016 presented the structures of TRIC-B1 and TRIC-B2 channels from Caenorhabditis elegans in complex with endogenous phosphatidylinositol-4,5-biphosphate (PtdIns(4,5)P2, also known as PIP2) lipid molecules. The TRIC-B1/B2 proteins and PIP2 assemble into a symmetrical homotrimeric complex. Each monomer contains an hourglass-shaped hydrophilic pore contained within a seven-transmembrane-helix domain. Structural and functional analyses revealed the central role of PIP2 in stabilizing the cytoplasmic gate of the ion permeation pathway and showed a marked Ca2+-induced conformational change in a cytoplasmic loop above the gate. A mechanistic model was proposed to account for the complex gating mechanism of TRIC channels (Yang et al. 2016).

Ca2+ release from the sarcoplasmic reticulum (SR) or endoplasmic reticulum (ER) is crucial for muscle contraction, cell growth, apoptosis, learning and memory. TRIC channels are cation channels balancing the SR and ER membrane potentials, implicated in Ca2+ signaling and homeostasis. Kasuya et al. 2016 presented crystal structures of two prokaryotic TRIC channels in the closed state and conducted structure-based functional analyses of them. Each trimer subunit consists of seven TMSs with two inverted 3 TMS repeats (Silverio and Saier 2011). The electrophysiological, biochemical and biophysical analyses revealed that TRIC channels possess an ion-conducting pore within each subunit, and that trimer formation contributes to the stability of the protein. The symmetrically related TMS2 and TMS5 helices are kinked at conserved glycine clusters, and these kinks are important for channel activity. The kinks in TMS2 and TMS5 generate lateral fenestrations at each subunit interface that are occupied by lipid molecules (Kasuya et al. 2016).

Su et al. 2017 described the structures of two prokaryotic homologues, archaeal SaTRIC from Sulfolobus acidocaldarius and bacterial CpTRIC from Colwellia psychrerythraea, showing that TRIC channels are symmetrical trimers with transmembrane pores through each protomer. Each pore holds a string of water molecules centred at kinked helices in two inverted-repeat triple-helix bundles (THBs). The pores are locked in a closed state by a hydrogen bond network at the C-terminus of the THBs, which is lost when the pores assume an open conformation. The transition between the open and closed states seems to be mediated by cation binding to conserved residues along the three-fold axis. Electrophysiology and mutagenesis studies showed that prokaryotic TRICs have similar functional properties to those of mammalian TRICs and implicate the three-fold axis in the allosteric regulation of the channel. SaTRIC appears to be a Cl- channel (Su et al. 2017).

The transport reaction catalyzed by eukaryotic TRIC channels is:

Cation (PK/PNa =1.5; intracellular stores) Cations (cytoplasm)

The transport reaction catalyzed by the prokaryotic TRIC channels/carriers may be:

Anion(s) (out) ⇌ Anion(s) (in)